F11: pathway-derived functional interactions
Reactome functional interaction network. Organism: Homo sapiens.

- F11 acts on [catalysis] F9.
- F11 is acted on by [catalysis] F12.
- F11 is functionally linked, without direction, to [catalysis, inhibition] F2.
- F11 is functionally linked, without direction, to [same complex, shared input] GP1BA, GP1BB, GP5, GP9.
- F11 is inhibited by (-) [inhibition] PROC, SERPINA5, SERPINC1, SERPIND1, SERPINE2.